Reaction catalysed:
- a (Z)-N-(sulfonatooxy)alkanimidothioate = a nitrile + sulfur + sulfate
Rhea reactions: a (Z)-N-(sulfonatooxy)alkanimidothioate = a nitrile + sulfur + sulfate (RHEA:59956)
Cofactors recorded on its proteins: Fe(2+) (6)

Swiss-Prot proteins (6 in 1 organisms):
- Arabidopsis thaliana (Mouse-ear cress): ESP (Q8RY71), NSP2 (O49326), NSP3 (O04318), NSP1 (Q9SDM9), NSP4 (O04316), NSP5 (Q93XW5)

This is EC 4.8.1.5, thiohydroximate-O-sulfate sulfate/sulfur-lyase (nitrile-forming).
Class: Lyases (EC 4.-.-.-) > Nitrogen-oxygen lyases (EC 4.8.-.-) > Hydro-lyases (EC 4.8.1.-)
Comments:
- The enzyme is involved in the breakdown of glucosinolates.
- It can act on both aliphatic and aromatic glucosinolates, and forms nitrile-containing products. cf. EC 4.8.1.6 and EC 4.8.1.7.
